Reaction: 11-cis-retinyl-palmitate acylhydrolase
KEGG reaction R03049

## Equation
11-cis-Retinyl palmitate + H2O <=> 11-cis-Retinol + Hexadecanoic acid

## Compounds
- H2O (C00001, H2O)
- Hexadecanoic acid (C00249, C16H32O2)
- 11-cis-Retinol (C00899, C20H30O)
- 11-cis-Retinyl palmitate (C03455, C36H60O2)

## Substrate-product pairs
- Hexadecanoic acid / 11-cis-Retinyl palmitate (RC00020)
- 11-cis-Retinol / 11-cis-Retinyl palmitate (RC00041)

## Pathways
- Retinol metabolism (map00830)

## Enzymes
- 11-cis-retinyl-palmitate hydrolase (EC 3.1.1.63)

## Cross-references
- RHEA: 19700
